SynGO synapse annotation of Septin3
Organism: Rattus norvegicus
Type: Gene Ontology causal activity model
Rationale: Fig 7 shows typical examples where Sept3 is colocalises with presynaptic marker synaptophysin and dynamin I. Fig 8 shows immunolocalization of Sept3 to presynaptic terminals by immuno-EM with very little signal on postsynaptic locations, suggesting that Sept3 is located specifically to the presynaptic compartment. However, no quantification is presented.. Experimental description: M&M: "Rat embryonic hippocampal cell cultures were prepared from hippocampi of 18-day-old fetal rat brains. "
Gene products: Septin3

Annotated activities:
1. activity of Septin3 [cell-based assay, confocal microscopy, electron microscopy, immunodetection assay: PMID 15485489]
   occurs in: presynapse (part of hippocampal formation) [PMID 15485489]